Relations of Homo sapiens RAB7A in PhosphoSitePlus, through Pathway Commons

RAB7A has its phosphorylation controlled by LRRK1 [PMID 18578522, 18669648, 19690332, 20068231, 20164059, 20166139 and 24 more]; MAPK14 [PMID 18578522, 18669648, 19690332, 20068231, 20164059, 20166139 and 24 more].